Complex: Beta-catenin destruction core complex, APC-AXIN2-GSK3B variant
Organism: Homo sapiens
Complex Portal accession: CPX-439

Phosphorylates cytoplasmic beta-catenin (CTNNB1) by CSNK1A1 and glycogen synthase kinase 3 (GSK3) in the absence of WNT-signalling, thus positively controlling its continuous proteasome-mediated degradation. CSNK1A1 phosphorylates CTNNB1 on Ser-45 and primes successive phosphorylation of Thr-41, Ser-37, and Ser-33 by GSK3. Phosphorylation of CTNNB1 promotes its subsequent ubiquitination which targets the protein for degradation by the proteasome. Without WNT, Axin is also phosphorylated by GSK3, and thereby kept in an active (‘open’) conformation for beta-catenin binding and degradation. Upon WNT stimulation, the ternary WNT-FZ-LRP6 complex is formed and recruits the scaffold protein DVL and the beta-catenin destruction complex. As a result, GSK3 is inhibited, CTNNB1 is not ubiquitinated and accumulates in the nucleus, where it acts as a coactivator for transcription factors of the TCF/LEF family, leading to activation of WNT responsive genes.

Properties: Axin serves as scaffold of this complex and binds directly to all complex components.

Gene Ontology: protein serine/threonine kinase activity (GO:0004674); proteasome-mediated ubiquitin-dependent protein catabolic process (GO:0043161); beta-catenin binding (GO:0008013); beta-catenin destruction complex (GO:0030877)

Components:
- APC (Adenomatous polyposis coli protein, UniProt P25054)
- CSNK1A1 (Casein kinase I isoform alpha, UniProt P48729)
- GSK3B (Glycogen synthase kinase-3 beta, UniProt P49841), 1 copy
- AXIN2 (Axin-2, UniProt Q9Y2T1), 1 copy

EC: 2.7.11.1, 2.7.11.26
Rhea reactions: RHEA:17989, RHEA:46608
Evidence: biological system reconstruction evidence based on inference from background scientific knowledge used in manual assertion (ECO:0005547)
References: PMID 25200911, PMID 23169527